Candidate Homo sapiens genes, from OCR of the figure and alias matching: GC, PTEN, APC, DCX

Caption: GSK3 is a key regulator of axon growth and branching. Axon growth is thought to be initiated by activation of cell surface receptors upon recognition of extrinsic cues, such as growth factors or other ligands. GSK3 has been suggested as a key molecule downstream of the PI3K pathway and the cyclic guanosine monophosphate (cGMP) pathway to control axon growth and/or branching. Upon activation of PI3K, GSK3 becomes inactivated, leading to dephosphorylation of GSK3 substrates that control the stability and dynamics of axonal microtubules. Dephosphorylation and subsequent binding of adenomatous polyposis coli (APC) on microtubule plus ends at certain locations along the axon enhances axonal branching, whereas its enrichment at the growth cone leads to the promotion of axon growth. CLASP, another substrate of GSK3 that binds to microtubules in response to GSK3 inactivation, plays a role to regulate axon growth downstream of GSK3. CLASP can both promote and inhibit axon growth depending on its microtubule-binding activity, a property which is tightly controlled by GSK3 activity. The cGMP pathway is another pathway that has been shown to control axonal branching. In response to elevation of cGMP by activation of guanylyl cyclase (GC), cGMP-dependent protein kinase G (PrkG) becomes activated and functions to increase axon branching by inactivating its substrate GSK3. In addition to the direct regulation of the kinase activity, GSK3 activity can be controlled by other mechanisms, such as regulation of its expression level. JNK-interacting protein (JIP) 3 has been suggested to control the expression level of GSK3 at the transcription level and/or by regulating mRNA stability. Down-regulation of JIP3, which decreases GSK3 level, increases axonal branching by controlling the phosphorylation status of doublecortin (DCX), a substrate of GSK3. Coordinated regulation of multiple GSK3 substrates likely defines the extent of axon growth and the locations at which axonal branching occurs.
Paper: Role of GSK3 Signaling in Neuronal Morphogenesis. Yun Tai Kim, et al. Front Mol Neurosci. 2011;4:48. PMC3222852, Figure 2
Pathway figure: GSK3 is a key regulator of axon growth and branching
